Organism: Homo sapiens

Receptors in cell-cell communication lists:
1. NR1H4 (Bile acid receptor): listed by OmniPath ligrecextra
2. PAQR3 (Progestin and adipoQ receptor family member 3): listed by HPMR (via LIANA)

Ligand: CYP11A1
Protein name: Cholesterol side-chain cleavage enzyme, mitochondrial